Reaction: GDP (MNXM1103287) + a neolactoside IV(3)-alpha-NeuNAc,III(3)-alpha-Fuc-nLc4Cer(d18:1(4E)) (MNXM41517) = GDP-L-fucose (MNXM731357) + Sialyl-3-paragloboside (MNXM734673)
Not balanced or not checked.

The same reaction in each source database:
- KEGG: GDP-L-fucose + Sialyl-3-paragloboside <=> GDP + IV3NeuAc,III3Fuc-nLc4Cer

Names: 3-galactosyl-N-acetylglucosaminide 4-alpha-L-fucosyltransferase
EC numbers: 2.4.1.-; 2.4.1.65 (3-galactosyl-N-acetylglucosaminide 4-alpha-L-fucosyltransferase)
Source identifiers: KEGG R06075
MetaNetX MNXR153639
